Transcription factor: EGR1 (early growth response 1) (part 1 of 2)
Species: Homo sapiens
Database: OmniPath curated transcription factor targets

Targets, with the resources that list them (838):
- UBAC1: DoRothEA, ENCODE-distal, PAZAR
- CALML3: DoRothEA, ENCODE-distal, PAZAR
- RNF32-DT: ENCODE-proximal
- PPP2R5C (protein phosphatase 2 regulatory subunit B'gamma): DoRothEA, ENCODE-distal, PAZAR
- MYOG: ENCODE-distal
- PLAUR: CollecTRI, DoRothEA, PAZAR, TRRUST; PMID 21283769
- DLK1: CollecTRI, DoRothEA, ENCODE-distal, ExTRI, HOCOMOCO, PAZAR, TFactS; PMID 11168353
- ATP11B: DoRothEA, ENCODE-proximal, PAZAR
- GTSF1: DoRothEA, ENCODE-proximal, PAZAR
- FGF2: CollecTRI, DoRothEA, ExTRI, RegNetwork, TRED, TRRUST; PMID 15247255, 16818645, 20053757, 8702507, 9178905
- SNX16: DoRothEA, ENCODE-proximal, PAZAR
- KRT15: DoRothEA, ENCODE-distal, PAZAR
- SERPINB13: ENCODE-distal
- CLDN5: DoRothEA, ENCODE-distal, PAZAR
- SLC13A5: ENCODE-distal
- SYNGAP1: DoRothEA, HOCOMOCO, PAZAR, ReMap; PMID 20690147
- UBE2L3: DoRothEA, ENCODE-proximal, PAZAR
- PMPCA: DoRothEA, ENCODE-proximal, PAZAR; PMID 20690147
- IRAG2: ENCODE-distal
- TH: CollecTRI, DoRothEA, ExTRI, PAZAR, TFactS, TRRUST; PMID 10842166, 12670703, 16515541, 20124442, 20965158, 24227652
- RAET1G: DoRothEA, ENCODE-distal, PAZAR
- NKD1: DoRothEA, ENCODE-distal, PAZAR
- AGT: DoRothEA, ENCODE-distal, PAZAR
- UBE3C: DoRothEA, ENCODE-proximal, PAZAR
- FBXW5: DoRothEA, ENCODE-proximal, PAZAR
- TGFBR2: CollecTRI, DoRothEA, ExTRI, GEREDB, Pavlidis2021, RegNetwork, TRED, TRRUST; PMID 10982796, 12237943, 20621662
- MTIF3 (mitochondrial translational initiation factor 3): ENCODE-proximal
- C3: DoRothEA, ENCODE-distal, PAZAR
- NBPF1: DoRothEA, ENCODE-proximal, PAZAR
- TMEM63C: DoRothEA, PAZAR; PMID 20690147
- DMPK: DoRothEA, ENCODE-distal, PAZAR
- SECISBP2: DoRothEA, ENCODE-proximal, JASPAR, PAZAR
- FN1: CollecTRI, DoRothEA, DoRothEA-A, ExTRI, HTRI, HTRIdb, PAZAR, RegNetwork, TFactS, TRED, TRRUST; PMID 10783396, 15608673, 16138117, 9933644
- ENOPH1: DoRothEA, ENCODE-proximal, JASPAR, PAZAR
- WDR55: ENCODE-proximal
- AKR1B1 (aldo-keto reductase family 1 member B): CollecTRI, DoRothEA, PAZAR, RegNetwork, TRED, TRRUST; PMID 12890669
- TRIM33: DoRothEA, ENCODE-proximal, PAZAR
- SNX8: DoRothEA, PAZAR; PMID 20690147
- LY6E: DoRothEA, PAZAR, ReMap; PMID 20690147
- LRRC3C: DoRothEA, PAZAR; PMID 20690147
- DMBX1 (diencephalon/mesencephalon homeobox 1): DoRothEA, PAZAR; PMID 20690147
- PLCG2: DoRothEA, ENCODE-distal, PAZAR
- ATP6V1C1: DoRothEA, ENCODE-proximal, PAZAR
- FXYD1: ENCODE-distal
- PLEKHA6 (pleckstrin homology domain containing A6): DoRothEA, ENCODE-distal, PAZAR
- PLCD1 (phospholipase C delta 1): DoRothEA, ENCODE-proximal, JASPAR, PAZAR
- PHF14: DoRothEA, ENCODE-proximal, PAZAR
- INSIG2: DoRothEA, ENCODE-distal, PAZAR
- FAF1 (Fas associated factor 1): DoRothEA, ENCODE-proximal, PAZAR
- DDX5: DoRothEA, ENCODE-proximal, JASPAR, PAZAR, ReMap
- MAPK1: DoRothEA, ENCODE-proximal, JASPAR, KEGG, PAZAR; PMID 20690147
- TMEM250: DoRothEA, ENCODE-proximal, PAZAR
- PTP4A2: DoRothEA, ENCODE-proximal, PAZAR, ReMap
- CHID1: DoRothEA, JASPAR, PAZAR; PMID 20690147
- QKI: DoRothEA, ENCODE-distal, PAZAR
- CCNT1: DoRothEA, ENCODE-proximal, JASPAR, PAZAR
- CHLSN: DoRothEA, PAZAR; PMID 20690147
- F3: CollecTRI, DoRothEA, DoRothEA-A, ExTRI, GEREDB, HTRI, HTRIdb, NTNU.Curated, PAZAR, Pavlidis2021, RegNetwork, TFactS, TRED, TRRD, TRRUST; PMID 10329706, 10339488, 10551840, 10674404, 10707957, 11520792, 11594561, 11978801 and 11 more
- AHCYL1: DoRothEA, ENCODE-proximal, PAZAR
- U2AF1: ENCODE-proximal
- TTC3: DoRothEA, ENCODE-proximal, JASPAR, PAZAR, ReMap; PMID 20690147
- TM4SF5: ENCODE-distal
- SERPINB2: ENCODE-distal
- ETV4: DoRothEA, ENCODE-distal, PAZAR, ReMap
- CACNG4: DoRothEA, ENCODE-distal, PAZAR
- SBSN: DoRothEA, ENCODE-distal, PAZAR
- HSP90AA1: DoRothEA, ENCODE-proximal, JASPAR, PAZAR
- TRAM2: DoRothEA, ENCODE-proximal, PAZAR; PMID 20690147
- TNFRSF6B: DoRothEA, ENCODE-distal, PAZAR
- FAM78A: DoRothEA, PAZAR; PMID 20690147
- SP1: CollecTRI, DoRothEA, ENCODE-proximal, ExTRI, GEREDB, PAZAR; PMID 11956220, 12637574, 18044710, 20204374, 20427719
- KRT31: ENCODE-distal
- DDX59: DoRothEA, ENCODE-proximal, PAZAR
- CTDP1: DoRothEA, ENCODE-proximal, PAZAR
- CA5A: DoRothEA, ENCODE-distal, PAZAR
- FMNL1: DoRothEA, ENCODE-distal, PAZAR
- NKIRAS2 (NFKB inhibitor interacting Ras like 2): DoRothEA, ENCODE-proximal, PAZAR
- STIM1: CollecTRI, DoRothEA, ExTRI, PAZAR, Pavlidis2021, TRRUST; PMID 17307334, 20123987
- EEF1A1 (eukaryotic translation elongation factor 1 alpha 1): DoRothEA, ENCODE-proximal, PAZAR, ReMap
- GPR132: DoRothEA, ENCODE-distal, PAZAR
- MLPH: DoRothEA, ENCODE-distal, PAZAR
- TRAPPC8: DoRothEA, HOCOMOCO, PAZAR; PMID 20690147
- GSDMA: DoRothEA, ENCODE-distal, PAZAR
- CLLU1: ENCODE-distal
- DMKN (dermokine): DoRothEA, ENCODE-distal, PAZAR
- INTS4: DoRothEA, ENCODE-proximal, PAZAR
- C16orf54: ENCODE-distal
- VPS37A: ENCODE-proximal
- PCBD2: DoRothEA, PAZAR; PMID 20690147
- CCND1: CollecTRI, DoRothEA, DoRothEA-A, ExTRI, HTRI, HTRIdb, NTNU.Curated, PAZAR, RegNetwork, TRED, TRRUST; PMID 11502738, 16267018, 16547599, 16926376, 19850937, 20590664, 23872169, 9407106
- SEH1L: DoRothEA, ENCODE-proximal, JASPAR, PAZAR; PMID 20690147
- NOTUM (notum, palmitoleoyl-protein carboxylesterase): DoRothEA, ENCODE-distal, PAZAR
- SERPINB9: DoRothEA, ENCODE-proximal, PAZAR
- KBTBD2: DoRothEA, ENCODE-proximal, HOCOMOCO, PAZAR; PMID 20690147
- C1orf116: ENCODE-distal
- NUP188: DoRothEA, ENCODE-proximal, PAZAR
- CD63 (CD63 molecule): DoRothEA, ENCODE-proximal, PAZAR
- ITIH2: ENCODE-distal
- EOLA2: DoRothEA, ENCODE-proximal, PAZAR
- NME1: ENCODE-proximal
- FAM3C: DoRothEA, ENCODE-proximal, PAZAR
- MAF (MAF bZIP transcription factor): DoRothEA, PAZAR; PMID 20690147
- DSTYK: DoRothEA, ENCODE-proximal, PAZAR
- PDGFB: CollecTRI, DoRothEA, ExTRI, PAZAR, RegNetwork, TFactS, TRED, TRRUST; PMID 11222751, 16092976, 21368226, 8596917, 9488709
- CPPED1: DoRothEA, ENCODE-proximal, JASPAR, PAZAR
- LONP2: DoRothEA, ENCODE-proximal, PAZAR
- ARHGEF1 (Rho guanine nucleotide exchange factor 1): DoRothEA, ENCODE-proximal, PAZAR, ReMap
- PERP: DoRothEA, ENCODE-distal, PAZAR
- ZNF480: DoRothEA, HOCOMOCO, PAZAR; PMID 20690147
- DOLK: ENCODE-proximal
- TESC: DoRothEA, ENCODE-distal, PAZAR
- ENTR1: DoRothEA, ENCODE-proximal, PAZAR
- SCMH1: DoRothEA, PAZAR; PMID 20690147
- GNL3: DoRothEA, ENCODE-proximal, PAZAR
- VAMP2: CollecTRI, DoRothEA, DoRothEA-A, ExTRI, HTRI, HTRIdb, NTNU.Curated, PAZAR, RegNetwork, TRED; PMID 8774732
- SMIM14 (small integral membrane protein 14): DoRothEA, ENCODE-proximal, PAZAR
- REV1: DoRothEA, ENCODE-proximal, JASPAR, PAZAR
- TSPOAP1: DoRothEA, ENCODE-proximal, PAZAR, ReMap
- DPF1: DoRothEA, JASPAR, PAZAR; PMID 20690147
- ZNF668: DoRothEA, ENCODE-proximal, PAZAR
- ACSL4: DoRothEA, ENCODE-proximal, PAZAR
- PTPN7: DoRothEA, ENCODE-distal, ENCODE-proximal, PAZAR
- STMN1: CollecTRI, DoRothEA, ExTRI, NTNU.Curated, PAZAR, ReMap, TRRUST; PMID 19786090
- SOD1: CollecTRI, DoRothEA, ExTRI, GEREDB, PAZAR, RegNetwork, SIGNOR, TFactS, TRED, TRRUST; PMID 12517959, 9867871
- EAPP: CollecTRI, DoRothEA, DoRothEA-A, ExTRI, GEREDB, HTRI, HTRIdb, TRRUST; PMID 18588995
- HNRNPLL: DoRothEA, ENCODE-proximal, PAZAR
- DPEP1 (dipeptidase 1): DoRothEA, ENCODE-distal, PAZAR
- VEGFA: CollecTRI, DoRothEA, DoRothEA-A, ExTRI, HTRI, HTRIdb, NTNU.Curated, PAZAR, Pavlidis2021, ReMap, RegNetwork, TFactS, TRED, TRRD, TRRUST; PMID 15517885, 15737464, 19526316, 20489156, 9049304
- ATP6V0D1: DoRothEA, ENCODE-distal, PAZAR
- PDE4DIP: DoRothEA, ENCODE-proximal, PAZAR
- TRIM50: ENCODE-distal
- CCND3: CollecTRI, DoRothEA, ENCODE-proximal, ExTRI, JASPAR, PAZAR, ReMap; PMID 18160048
- APOC2: DoRothEA, ENCODE-distal, PAZAR
- FDX1: DoRothEA, ENCODE-proximal, PAZAR
- IL2: CollecTRI, CytReg, DoRothEA, ExTRI, NTNU.Curated, PAZAR, RegNetwork, TFactS, TRED, TRRUST; PMID 10656874, 12560487, 17142725, 19915002, 20680391, 7673240, 8773576, 9756940
- DNAH9: DoRothEA, PAZAR; PMID 20690147
- SLCO5A1: DoRothEA, PAZAR; PMID 20690147
- CYB561A3: ENCODE-distal
- BBLN: DoRothEA, ENCODE-proximal, PAZAR
- P2RY11: DoRothEA, ENCODE-distal, PAZAR
- LTB: CollecTRI, CytReg, DoRothEA, ExTRI, RegNetwork, TRED, TRRUST; PMID 15910501, 8786306
- LYSMD3 (LysM domain containing 3): ENCODE-proximal
- SP140: ENCODE-distal
- WDR74: DoRothEA, ENCODE-proximal, PAZAR
- ATP4A: DoRothEA, PAZAR; PMID 20690147
- CD7: DoRothEA, ENCODE-distal, PAZAR
- EFR3B: DoRothEA, PAZAR; PMID 20690147
- TAF4: DoRothEA, PAZAR; PMID 20690147
- HSD11B2: CollecTRI, DoRothEA, ExTRI, PAZAR, RegNetwork, SIGNOR, TRED, TRRUST; PMID 15659537, 20427719
- MAGEA9B: ENCODE-distal
- NIBAN3: DoRothEA, ENCODE-distal, PAZAR
- KLK3: CollecTRI, DoRothEA, TRRUST; PMID 15517885
- POU2F2: DoRothEA, ENCODE-distal, PAZAR
- HIF1A: CollecTRI, DoRothEA, DoRothEA-A, ExTRI, HTRI, HTRIdb, NTNU.Curated, Pavlidis2021, TRRUST; PMID 18506761, 20448047
- NEK3: ENCODE-distal
- HP: ENCODE-distal
- RORA: DoRothEA, PAZAR; PMID 20690147
- ARHGEF7: DoRothEA, ENCODE-distal, PAZAR
- ZC3H10: ENCODE-proximal
- COG1: DoRothEA, PAZAR; PMID 20690147
- COL23A1: DoRothEA, JASPAR, PAZAR; PMID 20690147
- TRIM41: DoRothEA, ENCODE-proximal, PAZAR
- PRR14L: DoRothEA, ENCODE-proximal, JASPAR, PAZAR
- ZNF664: DoRothEA, HOCOMOCO, PAZAR; PMID 20690147
- SKIL: DoRothEA, ENCODE-proximal, PAZAR, ReMap
- GDF15 (growth differentiation factor 15): CollecTRI, DoRothEA, ExTRI, GEREDB, PAZAR, RegNetwork, SIGNOR, TRED, TRRUST; PMID 14662774, 15509713, 17191121, 17715378, 18801729, 24440808
- GSC: DoRothEA, ENCODE-distal, PAZAR
- MCFD2: DoRothEA, PAZAR; PMID 20690147
- ITGAL: DoRothEA, ENCODE-distal, PAZAR
- FUT5: DoRothEA, ENCODE-distal, PAZAR
- PAX6: DoRothEA, ENCODE-proximal, PAZAR
- TCAF1 (TRPM8 channel associated factor 1): DoRothEA, ENCODE-proximal, PAZAR
- CKM: ENCODE-distal
- UBB: ENCODE-proximal
- SPN: DoRothEA, ENCODE-distal, PAZAR
- SLC9A3: CollecTRI, DoRothEA, DoRothEA-A, ExTRI, HTRI, HTRIdb, PAZAR, SIGNOR, TRRUST; PMID 16464174, 21537610, 21600882
- DYNLL2: DoRothEA, ENCODE-distal, HOCOMOCO, PAZAR
- CEP72: DoRothEA, JASPAR, PAZAR; PMID 20690147
- G6PC1: DoRothEA, ENCODE-distal, PAZAR
- CCNK: DoRothEA, ENCODE-distal, PAZAR
- RAB34: ENCODE-distal
- ACTL6B: DoRothEA, ENCODE-proximal, PAZAR
- LTB4R2: ENCODE-distal
- CCDC9: DoRothEA, PAZAR; PMID 20690147
- HPSE: CollecTRI, DoRothEA, ExTRI, Pavlidis2021, SIGNOR, TRRUST; PMID 14522979, 15709168, 16007175, 16093249, 16901744, 17656651, 20403028, 22106160
- ICAM3: DoRothEA, ENCODE-distal, PAZAR
- FXYD3: DoRothEA, ENCODE-distal, PAZAR
- MOGAT2: ENCODE-distal
- SERPINH1: DoRothEA, ENCODE-distal, PAZAR
- PRODH2: DoRothEA, ENCODE-distal, PAZAR
- FABP3: DoRothEA, ENCODE-distal, PAZAR
- CLIC4: DoRothEA, PAZAR; PMID 20690147
- SLC36A1: DoRothEA, ENCODE-proximal, PAZAR
- MST1: ENCODE-distal
- SDR42E1: DoRothEA, ENCODE-distal, PAZAR
- THRAP3 (thyroid hormone receptor associated protein 3): DoRothEA, ENCODE-proximal, PAZAR
- CASP9: DoRothEA, ENCODE-proximal, JASPAR, PAZAR
- GP1BB: ENCODE-proximal
- RAB17: DoRothEA, ENCODE-distal, PAZAR
- TUBB2A: DoRothEA, ENCODE-proximal, PAZAR
- MYBPH: DoRothEA, ENCODE-distal, PAZAR
- ARAP2: DoRothEA, ENCODE-proximal, PAZAR
- MARVELD3: DoRothEA, PAZAR; PMID 20690147
- DNAJC7: ENCODE-proximal
- CHMP6: DoRothEA, PAZAR; PMID 20690147
- ACTA1: DoRothEA, ENCODE-distal, PAZAR
- CAMSAP1: DoRothEA, ENCODE-proximal, PAZAR, ReMap; PMID 20690147
- CHGA: CollecTRI, DoRothEA, DoRothEA-A, ExTRI, NTNU.Curated, PAZAR, RegNetwork, SIGNOR, TFactS, TRED, TRRUST; PMID 12456801, 17889508
- WDHD1 (WD repeat and HMG-box DNA binding protein 1): ENCODE-proximal
- ST3GAL5: DoRothEA, ENCODE-proximal, JASPAR, PAZAR
- PIGP: ENCODE-proximal
- EP300: CollecTRI, DoRothEA, Pavlidis2021, TFactS, TRRUST; PMID 15225550, 15635605, 18798221, 20414733
- TMEM243: DoRothEA, ENCODE-proximal, PAZAR
- SMIM24: DoRothEA, PAZAR; PMID 20690147
- ACE: CollecTRI, DoRothEA, ExTRI, HOCOMOCO, PAZAR, RegNetwork, TFactS, TRED, TRRUST; PMID 11713104, 12433834, 14679188, 18577431, 9737980
- MGLL: DoRothEA, ENCODE-distal, PAZAR
- TNF: ARACNe-GTEx, CollecTRI, CytReg, DoRothEA, ExTRI, GEREDB, JASPAR, PAZAR, Pavlidis2021, RegNetwork, TFactS, TRED, TRRUST; PMID 10419778, 10913190, 11520792, 11739517, 11856733, 11997234, 12509451, 12560487 and 19 more
- EHF: DoRothEA, ENCODE-distal, PAZAR
- NUCKS1: DoRothEA, ENCODE-proximal, PAZAR
- RNF139: DoRothEA, ENCODE-proximal, PAZAR
- MTDH: DoRothEA, PAZAR; PMID 20690147
- RTN2: ENCODE-distal
- ZIM2: ENCODE-distal
- NR0B2: ENCODE-distal
- OGG1: DoRothEA, ENCODE-proximal, PAZAR
- IBSP: KEGG
- HAMP: ENCODE-distal
- PPP3CB: ENCODE-proximal
- BMP7: DoRothEA, PAZAR; PMID 20690147
- PDGFA: CollecTRI, DoRothEA, DoRothEA-A, ExTRI, HOCOMOCO, HTRI, HTRIdb, NTNU.Curated, PAZAR, ReMap; PMID 10364563, 10446131, 10982796, 11348873, 15297375, 16103054, 7499234, 9242190 and 4 more
- ZC3H4: DoRothEA, PAZAR; PMID 20690147
- MYO7A: DoRothEA, ENCODE-distal, PAZAR
- RLF (RLF zinc finger): DoRothEA, ENCODE-proximal, PAZAR
- CEACAM6: DoRothEA, ENCODE-distal, PAZAR
- KIF26B: DoRothEA, PAZAR; PMID 20690147
- ELOVL2: DoRothEA, ENCODE-distal, PAZAR
- ALDOC: DoRothEA, ENCODE-distal, PAZAR; PMID 8243460, 8348972
- KISS1: ENCODE-distal
- RUNX3: DoRothEA, ENCODE-distal, PAZAR
- CBX2: DoRothEA, HOCOMOCO, PAZAR; PMID 20690147
- IL1A: CollecTRI, ENCODE-distal, ExTRI; PMID 10202038
- RTEL1: ENCODE-distal
- ME1: DoRothEA, ENCODE-proximal, PAZAR; PMID 20690147
- SNAP29: DoRothEA, ENCODE-proximal, PAZAR
- MAP4K1: ENCODE-distal
- EPO: CollecTRI, DoRothEA, ENCODE-distal, PAZAR, Pavlidis2021; PMID 24695083
- CPLX1: DoRothEA, HOCOMOCO, PAZAR; PMID 20690147
- FMOD: DoRothEA, ENCODE-distal, PAZAR
- MYB: CollecTRI, DoRothEA, DoRothEA-A, ExTRI, HTRI, HTRIdb, NTNU.Curated, PAZAR, ReMap, RegNetwork, TFactS, TRED, TRRUST; PMID 7559553
- DYRK3 (dual specificity tyrosine phosphorylation regulated kinase 3): DoRothEA, ENCODE-proximal, PAZAR
- ALKAL2 (ALK and LTK ligand 2): DoRothEA, PAZAR; PMID 20690147
- SERPINF1: DoRothEA, ENCODE-distal, PAZAR
- TNS3: DoRothEA, PAZAR, ReMap; PMID 20690147
- KDM7A (lysine demethylase 7A): DoRothEA, ENCODE-proximal, JASPAR, PAZAR
- SIRT3: DoRothEA, ENCODE-proximal, PAZAR
- CYP2B6: CollecTRI, DoRothEA, ExTRI, PAZAR, SIGNOR, TRRUST; PMID 18303024, 19467232
- RPS19 (ribosomal protein S19): ENCODE-proximal
- MNT: DoRothEA, ENCODE-proximal, PAZAR, ReMap
- EGR1: CollecTRI, DoRothEA, ENCODE-proximal, ExTRI, GOA, NTNU.Curated, PAZAR, ReMap; PMID 10399797, 10826704, 15225550, 19365618, 20018936, 22053691, 7609158, 8349585 and 1 more
- AIFM3: DoRothEA, ENCODE-distal, PAZAR
- KLF11: DoRothEA, PAZAR; PMID 20690147
- RAET1L: ENCODE-distal
- UGT2B4: DoRothEA, PAZAR; PMID 20690147
- SIRT1 (sirtuin 1): DoRothEA, ENCODE-proximal, PAZAR
- SULT1A1: ENCODE-distal
- CEACAM5: DoRothEA, ENCODE-distal, PAZAR
- HEPACAM: DoRothEA, ENCODE-distal, PAZAR
- FAM234A: DoRothEA, ENCODE-proximal, PAZAR
- CDH15: DoRothEA, PAZAR; PMID 20690147
- SP3: DoRothEA, PAZAR, ReMap; PMID 20690147
- ADAR: DoRothEA, ENCODE-proximal, PAZAR, ReMap
- CIRBP: DoRothEA, ENCODE-proximal, PAZAR, ReMap
- LHB: CollecTRI, DoRothEA, ExTRI, NTNU.Curated, PAZAR, Pavlidis2021, RegNetwork, SIGNOR, TFactS, TRED, TRRUST; PMID 10082522, 10318795, 10319325, 10935547, 11328855, 11518799, 11682622, 11781541 and 24 more
- CAVIN1: CollecTRI, DoRothEA, ExTRI, NTNU.Curated, PAZAR; PMID 23091071, 20690147
- GPR37: DoRothEA, ENCODE-distal, PAZAR
- PJVK: DoRothEA, ENCODE-proximal, PAZAR
- FMO5: DoRothEA, ENCODE-distal, PAZAR
- NOS3: DoRothEA, PAZAR; PMID 20690147
- CHAMP1: DoRothEA, ENCODE-proximal, PAZAR
- CCL27: DoRothEA, PAZAR; PMID 20690147
- PDSS2: DoRothEA, ENCODE-proximal, JASPAR, PAZAR
- ZNF280B: DoRothEA, ENCODE-proximal, PAZAR
- IL4I1 (interleukin 4 induced 1): ENCODE-distal
- ARIH1: ENCODE-proximal
- ING4: ENCODE-proximal
- KLHL22: DoRothEA, ENCODE-proximal, JASPAR, PAZAR; PMID 20690147
- ARHGEF16: DoRothEA, JASPAR, PAZAR; PMID 20690147
- CASP14: DoRothEA, ENCODE-distal, PAZAR
- ARPC1A: DoRothEA, ENCODE-distal, PAZAR
- FAM174C: DoRothEA, ENCODE-proximal, PAZAR
- HVCN1: DoRothEA, ENCODE-distal, PAZAR
- CTSH (cathepsin H): DoRothEA, ENCODE-distal, PAZAR
- KLHL21: DoRothEA, ENCODE-proximal, PAZAR, ReMap
- PARD6B (par-6 family cell polarity regulator beta): DoRothEA, ENCODE-proximal, JASPAR, PAZAR, ReMap
- PPP2R5A: DoRothEA, ENCODE-proximal, PAZAR
- PCSK2 (proprotein convertase subtilisin/kexin type 2): CollecTRI, DoRothEA, GEREDB, PAZAR, RegNetwork, SIGNOR, TRED, TRRUST; PMID 9359835
- ORMDL3: DoRothEA, ENCODE-distal, PAZAR
- MAD1L1: DoRothEA, ENCODE-distal, PAZAR, ReMap
- DUSP2: ARACNe-GTEx, DoRothEA, ENCODE-proximal, PAZAR
- PRUNE2: DoRothEA, JASPAR, PAZAR; PMID 20690147
- CBFB: DoRothEA, PAZAR; PMID 20690147
- KRT13: DoRothEA, ENCODE-distal, PAZAR
- UNCX: DoRothEA, ENCODE-proximal, PAZAR
- ZNF652: DoRothEA, ENCODE-proximal, PAZAR
- SDC3: DoRothEA, PAZAR; PMID 20690147
- ZBTB37: DoRothEA, ENCODE-proximal, PAZAR
- PLAU: CollecTRI, DoRothEA, PAZAR, RegNetwork, TRED, TRRUST; PMID 21283769
- LMBR1 (limb development membrane protein 1): DoRothEA, ENCODE-proximal, JASPAR, PAZAR
- MYT1L (myelin transcription factor 1 like): DoRothEA, PAZAR; PMID 20690147
- FOXJ3: DoRothEA, ENCODE-proximal, PAZAR
- CLTC: DoRothEA, ENCODE-proximal, PAZAR
- GSDMB: DoRothEA, ENCODE-distal, PAZAR
- FANK1: ENCODE-proximal
- ZNF786 (zinc finger protein 786): DoRothEA, ENCODE-proximal, PAZAR
- WNT4: CollecTRI, DoRothEA, DoRothEA-A, ExTRI, HTRI, HTRIdb, PAZAR, TRRUST; PMID 18281035, 21436631
- SOX18: CollecTRI, DoRothEA, ExTRI, GEREDB, NTNU.Curated, Pavlidis2021, TRRUST; PMID 20054233
- MICU1: DoRothEA, ENCODE-proximal, PAZAR
- KLF10 (KLF transcription factor 10): ARACNe-GTEx, DoRothEA, ENCODE-proximal, PAZAR, ReMap; PMID 20690147
- RBL2: CollecTRI, DoRothEA, ExTRI, PAZAR, TRRUST; PMID 22431919
- ZNF524: DoRothEA, ENCODE-proximal, PAZAR
- SET: DoRothEA, ENCODE-proximal, PAZAR
- RSPH1: DoRothEA, ENCODE-distal, PAZAR
- EIF4A3: ENCODE-proximal
- ANKRD39: ENCODE-proximal
- COMP: DoRothEA, ENCODE-distal, PAZAR
- FBXL12: DoRothEA, PAZAR; PMID 20690147
- KIAA0319L: DoRothEA, ENCODE-proximal, PAZAR
- IGFL3: DoRothEA, ENCODE-distal, PAZAR
- GNB1: DoRothEA, ENCODE-proximal, PAZAR
- ARMC6: DoRothEA, ENCODE-distal, PAZAR
- AGPAT3: DoRothEA, PAZAR, ReMap; PMID 20690147
- GID8 (GID complex subunit 8 homolog): ENCODE-proximal
- DPH1: DoRothEA, ENCODE-proximal, PAZAR
- ABL1 (ABL proto-oncogene 1, non-receptor tyrosine kinase): CollecTRI, DoRothEA, ExTRI, PAZAR; PMID 11316810, 20690147
- NKG7: ENCODE-distal
- UBC: CollecTRI, DoRothEA, ENCODE-proximal, ExTRI, JASPAR, PAZAR, ReMap; PMID 12903198, 18174897
- CD19: CollecTRI, DoRothEA, DoRothEA-A, ExTRI, HTRI, HTRIdb, JASPAR, PAZAR, RegNetwork, TFactS, TRED, TRRD; PMID 9233624
- IL6: ARACNe-GTEx, CollecTRI, DoRothEA, ExTRI, PAZAR, RegNetwork, TRED, TRRUST; PMID 15517885, 18281687, 23184950, 23632636, 24453276
- NDUFAF6: DoRothEA, ENCODE-proximal, PAZAR
- RNF212: DoRothEA, PAZAR; PMID 20690147
- PDGFC: CollecTRI, DoRothEA, ExTRI, RegNetwork, SIGNOR, TRED, TRRUST; PMID 15247255, 18272536
- IMPDH2: CollecTRI, DoRothEA, PAZAR, RegNetwork, TRED, TRRUST; PMID 7896827
- HARS1: ENCODE-proximal
- DLG2: DoRothEA, PAZAR; PMID 20690147
- DIAPH1 (diaphanous related formin 1): ENCODE-proximal
- NAPSA: DoRothEA, ENCODE-distal, PAZAR
- SNAPC2: DoRothEA, ENCODE-proximal, PAZAR; PMID 20690147
- CORO1C: DoRothEA, ENCODE-proximal, PAZAR
- KRTDAP: DoRothEA, ENCODE-distal, PAZAR
- ITGAX: DoRothEA, ENCODE-distal, PAZAR
- ZNF384: ENCODE-proximal
- AVPI1: DoRothEA, ENCODE-proximal, PAZAR
- C1R: DoRothEA, ENCODE-distal, PAZAR
- FANCA: DoRothEA, ENCODE-distal, PAZAR
- NUP214: DoRothEA, ENCODE-proximal, PAZAR
- PTGIR: ENCODE-distal
- ACHE: CollecTRI, DoRothEA, DoRothEA-A, ExTRI, ORegAnno, PAZAR, RegNetwork, TFactS, TRED, TRRUST; PMID 7559515, 7829523, 9571041, 9789819
- MYL2: DoRothEA, ENCODE-distal, PAZAR
- RSPH14: DoRothEA, PAZAR; PMID 20690147
- POR: CollecTRI, DoRothEA, PAZAR, RegNetwork, TRED, TRRUST; PMID 10864447
- SPATA24: DoRothEA, ENCODE-proximal, PAZAR
- NUCLEOLIN: DoRothEA, ENCODE-distal, PAZAR
- FLT1: CollecTRI, DoRothEA, DoRothEA-A, ExTRI, HTRI, HTRIdb, NTNU.Curated, PAZAR, RegNetwork, TRED, TRRUST; PMID 10669633, 10828020
- FUT6: DoRothEA, ENCODE-distal, PAZAR
- DDX20: DoRothEA, ENCODE-proximal, PAZAR; PMID 20690147
- SELENOW: DoRothEA, ENCODE-proximal, PAZAR
- AOC3: DoRothEA, ENCODE-distal, PAZAR
- POLR3G: DoRothEA, ENCODE-proximal, PAZAR
- TMEM181: DoRothEA, ENCODE-proximal, PAZAR
- CKAP4: DoRothEA, PAZAR; PMID 20690147
- HMSD: ENCODE-distal
- CARNMT1: DoRothEA, ENCODE-proximal, PAZAR
- CACNA1H: CollecTRI, DoRothEA, ExTRI, JASPAR, NTNU.Curated, PAZAR, Pavlidis2021, ReMap, TRRUST; PMID 22431737, 23929524
- PGD: DoRothEA, ENCODE-proximal, JASPAR, PAZAR
- MRGPRF: DoRothEA, ENCODE-distal, PAZAR
- MYADM: ARACNe-GTEx, DoRothEA, ENCODE-proximal, PAZAR
- FOXF1: DoRothEA, ENCODE-distal, JASPAR, PAZAR
- C2orf42: DoRothEA, ENCODE-proximal, PAZAR
- IFNG: CollecTRI, CytReg, DoRothEA, ExTRI, RegNetwork, TRED, TRRUST; PMID 19915002, 8900159
- DENR: DoRothEA, ENCODE-proximal, PAZAR
- MS4A1: ENCODE-distal
- LENG8: DoRothEA, ENCODE-proximal, PAZAR
- METTL21A (methyltransferase 21A, HSPA lysine): DoRothEA, ENCODE-proximal, PAZAR
- SYN2: CollecTRI, DoRothEA, ExTRI, NTNU.Curated, PAZAR, RegNetwork, TRED, TRRUST; PMID 19842069, 7592648
- BAG6: DoRothEA, ENCODE-proximal, PAZAR, ReMap; PMID 20690147
- SERPINB5: ENCODE-distal
- DNALI1: DoRothEA, ENCODE-proximal, JASPAR, PAZAR
- DARS1: DoRothEA, ENCODE-distal, PAZAR
- CACNA1B: DoRothEA, PAZAR; PMID 20690147
- SLC39A5: ENCODE-distal
- CYP1B1: DoRothEA, ENCODE-distal, PAZAR
- VPS9D1: DoRothEA, PAZAR, ReMap; PMID 20690147
- SETX: DoRothEA, ENCODE-proximal, JASPAR, PAZAR
- VRTN: ENCODE-distal
- TRIO: DoRothEA, PAZAR, ReMap; PMID 20690147
- C6orf47: ENCODE-proximal
- JOSD2: DoRothEA, PAZAR; PMID 20690147
- RNASET2: DoRothEA, ENCODE-distal, PAZAR
- RPL13A (ribosomal protein L13a): ENCODE-distal
- NAB2: CollecTRI, DoRothEA, DoRothEA-A, ENCODE-proximal, ExTRI, FANTOM4, GEREDB, HOCOMOCO, HTRI, HTRIdb, JASPAR, NTNU.Curated, PAZAR, ReMap, SIGNOR, TRRUST; PMID 10514413, 16260776, 17631285, 17967787, 19374880, 19888474, 20506119, 20690147 and 3 more
- LURAP1: ENCODE-proximal
- SLC19A1: DoRothEA, PAZAR, ReMap; PMID 20690147
- JAGN1 (jagunal vesicle mediated transporter 1): DoRothEA, ENCODE-proximal, PAZAR
- SULT1A4: ENCODE-distal
- THSD4: DoRothEA, ENCODE-distal, PAZAR
- NAA11: DoRothEA, PAZAR; PMID 20690147
- PBRM1: ENCODE-proximal
